Regulon: CelR regulon
Species: Streptococcus pyogenes M1 GAS
Database: RegPrecise 3
Biological process: Cellobiose utilization
Effector: CelB, cellobiose-specific PTS component EIIB; HPr, phosphocarrier protein
Regulator family: BglG
Regulator locus tag: SPy1325
Regulog: CelR - Streptococcaceae
Regulator type: Transcription factor
Regulation mode: repressor
Size: 6 genes in 2 operons
Method: comparative genomics reconstruction; positions are relative to the first gene's start codon

Regulated operons:
- celR-celB2-celA2-PF11687. Site: TTTCACAATCAATGCGGAAA at -100 (score 5.5). Genes: celR (SPy1325): Cellobiose utilization transcriptional regulator CelR, BglG family; celB2 (SPy1324): Cellobiose-specific PTS, component EIIB; celA2 (SPy1323): Cellobiose-specific PTS, component EIIA; PF11687 (SPy1322): Hypothetical membrane protein, PF11687 family.
- bglA-celO. Site: TTTCCGTGATGATAAGGAAA at -102 (score 5.8). Genes: bglA (SPy1328): 6-phospho-beta-glucosidase (EC 3.2.1.86); celO (SPy1326): Predicted outer surface protein.
